# Phosphatidylinositol 3,4,5-trisphosphate 3-phosphatase TPTE2 (gene TPTE2, UniProt Q6XPS3, HMDBP07346, locus 13q12.11); also called Lipid phosphatase TPIP, TPTE and PTEN homologous inositol lipid phosphatase

Organism: Homo sapiens
Type: enzyme
EC: 3.1.3.67
Location: Isoform 4:Cytoplasm
General function: Involved in protein tyrosine/serine/threonine phosphatase activity
Domains: DSPc (PF00782), Ion_trans (PF00520), PTEN_C2 (PF10409)

## Reactions
Phosphatidylinositol 3,4,5-trisphosphate + Water = phosphatidylinositol 4,5-bisphosphate + Phosphate (experimental data)

## Associated metabolites
Phosphatidylinositol-3,4,5-trisphosphate; PI(16:0/16:0); PI(16:0/16:1(9Z)); PI(16:0/16:2(9Z,12Z)); PI(16:0/18:0); PI(16:0/18:1(11Z)); PI(16:0/18:1(9Z)); PI(16:0/18:2(9Z,12Z)); PI(16:0/20:0); PI(16:0/20:2(11Z,14Z)); PI(16:0/20:3(5Z,8Z,11Z)); PI(16:0/20:3(8Z,11Z,14Z)); PI(16:0/20:4(5Z,8Z,11Z,14Z)); PI(16:0/20:4(8Z,11Z,14Z,17Z)); PI(16:0/22:2(13Z,16Z)); PI(16:0/22:3(10Z,13Z,16Z)); PI(16:0/22:4(10Z,13Z,16Z,19Z)); PI(16:0/22:4(7Z,10Z,13Z,16Z)); PI(16:0/22:5(4Z,7Z,10Z,13Z,16Z)); PI(16:0/22:5(7Z,10Z,13Z,16Z,19Z)); PI(16:1(9Z)/16:0); PI(16:1(9Z)/16:1(9Z)); PI(16:1(9Z)/18:0); PI(16:1(9Z)/18:1(11Z)); PI(16:1(9Z)/18:1(9Z)); PI(16:2(9Z,12Z)/16:0); PI(16:2(9Z,12Z)/18:0); PI(16:2(9Z,12Z)/22:3(10Z,13Z,16Z)); PI(18:0/16:0); PI(18:0/16:1(9Z)); PI(18:0/16:2(9Z,12Z)); PI(18:0/18:0); PI(18:0/18:2(9Z,12Z)); PI(18:0/18:3(6Z,9Z,12Z)); PI(18:0/18:3(9Z,12Z,15Z)); PI(18:0/20:2(11Z,14Z)); PI(18:0/20:3(5Z,8Z,11Z)); PI(18:0/20:3(8Z,11Z,14Z)); PI(18:0/20:4(5Z,8Z,11Z,14Z)); PI(18:0/20:4(8Z,11Z,14Z,17Z)); PI(18:0/22:4(10Z,13Z,16Z,19Z)); PI(18:0/22:4(7Z,10Z,13Z,16Z)); PI(18:0/22:5(4Z,7Z,10Z,13Z,16Z)); PI(18:0/22:5(7Z,10Z,13Z,16Z,19Z)); PI(18:0/22:6(4Z,7Z,10Z,13Z,16Z,19Z)); PI(18:1(11Z)/16:0); PI(18:1(11Z)/16:1(9Z)); PI(18:1(11Z)/18:1(11Z)); PI(18:1(11Z)/18:1(9Z)); PI(18:1(11Z)/18:2(9Z,12Z)); PI(18:1(11Z)/18:3(6Z,9Z,12Z)); PI(18:1(11Z)/18:3(9Z,12Z,15Z)); PI(18:1(11Z)/20:1(11Z)); PI(18:1(11Z)/20:3(5Z,8Z,11Z)); PI(18:1(11Z)/20:3(8Z,11Z,14Z)); PI(18:1(11Z)/20:4(5Z,8Z,11Z,14Z)); PI(18:1(11Z)/20:4(8Z,11Z,14Z,17Z)); PI(18:1(9Z)/16:0); PI(18:1(9Z)/16:1(9Z)); PI(18:1(9Z)/18:1(11Z)); PI(18:1(9Z)/18:1(9Z)); PI(18:1(9Z)/18:2(9Z,12Z)); PI(18:1(9Z)/18:3(6Z,9Z,12Z)); PI(18:1(9Z)/18:3(9Z,12Z,15Z)); PI(18:1(9Z)/20:1(11Z)); PI(18:1(9Z)/20:3(5Z,8Z,11Z)); PI(18:1(9Z)/20:3(8Z,11Z,14Z)); PI(18:1(9Z)/20:4(5Z,8Z,11Z,14Z)); PI(18:1(9Z)/20:4(8Z,11Z,14Z,17Z)); PI(18:2(9Z,12Z)/16:0); PI(18:2(9Z,12Z)/18:0); PI(18:2(9Z,12Z)/18:1(11Z)); PI(18:2(9Z,12Z)/18:1(9Z)); PI(18:2(9Z,12Z)/18:2(9Z,12Z)); PI(18:2(9Z,12Z)/20:0); PI(18:2(9Z,12Z)/20:1(11Z)); PI(18:2(9Z,12Z)/20:2(11Z,14Z)); PI(18:2(9Z,12Z)/20:3(5Z,8Z,11Z)); PI(18:2(9Z,12Z)/20:3(8Z,11Z,14Z)); PI(18:2(9Z,12Z)/22:2(13Z,16Z)); PI(18:2(9Z,12Z)/22:3(10Z,13Z,16Z)); PI(18:3(6Z,9Z,12Z)/18:0); PI(18:3(6Z,9Z,12Z)/18:1(11Z)); PI(18:3(6Z,9Z,12Z)/18:1(9Z)); PI(18:3(6Z,9Z,12Z)/22:3(10Z,13Z,16Z)); PI(18:3(9Z,12Z,15Z)/18:0); PI(18:3(9Z,12Z,15Z)/18:1(11Z)); PI(18:3(9Z,12Z,15Z)/18:1(9Z)); PI(18:3(9Z,12Z,15Z)/22:3(10Z,13Z,16Z)); PI(20:0/16:0); PI(20:0/18:2(9Z,12Z)); PI(20:0/20:3(8Z,11Z,14Z)); PI(20:0/20:4(5Z,8Z,11Z,14Z)); PI(20:1(11Z)/18:1(11Z)); PI(20:1(11Z)/18:1(9Z)); PI(20:1(11Z)/18:2(9Z,12Z)); PI(20:1(11Z)/20:4(5Z,8Z,11Z,14Z)); PI(20:1(11Z)/20:4(8Z,11Z,14Z,17Z)); PI(20:2(11Z,14Z)/16:0); PI(20:2(11Z,14Z)/18:0); PI(20:2(11Z,14Z)/18:2(9Z,12Z)); PI(20:2(11Z,14Z)/20:2(11Z,14Z)); PI(20:3(5Z,8Z,11Z)/16:0); PI(20:3(5Z,8Z,11Z)/18:0); PI(20:3(5Z,8Z,11Z)/18:1(11Z)); PI(20:3(5Z,8Z,11Z)/18:1(9Z)); PI(20:3(5Z,8Z,11Z)/18:2(9Z,12Z)); PI(20:3(5Z,8Z,11Z)/20:3(5Z,8Z,11Z)); PI(20:3(5Z,8Z,11Z)/20:3(8Z,11Z,14Z)); PI(20:3(8Z,11Z,14Z)/16:0); PI(20:3(8Z,11Z,14Z)/18:0); PI(20:3(8Z,11Z,14Z)/18:1(11Z)); PI(20:3(8Z,11Z,14Z)/18:1(9Z)); PI(20:3(8Z,11Z,14Z)/18:2(9Z,12Z)); PI(20:3(8Z,11Z,14Z)/20:3(5Z,8Z,11Z)); PI(20:3(8Z,11Z,14Z)/20:3(8Z,11Z,14Z)); PI(20:4(5Z,8Z,11Z,14Z)/16:0); PI(20:4(5Z,8Z,11Z,14Z)/18:0); PI(20:4(5Z,8Z,11Z,14Z)/18:1(11Z)); PI(20:4(5Z,8Z,11Z,14Z)/18:1(9Z)); PI(20:4(5Z,8Z,11Z,14Z)/20:0); PI(20:4(5Z,8Z,11Z,14Z)/20:1(11Z)); PI(20:4(8Z,11Z,14Z,17Z)/16:0); PI(20:4(8Z,11Z,14Z,17Z)/18:0); PI(20:4(8Z,11Z,14Z,17Z)/18:1(11Z)); PI(20:4(8Z,11Z,14Z,17Z)/18:1(9Z)); PI(20:4(8Z,11Z,14Z,17Z)/20:0); PI(20:4(8Z,11Z,14Z,17Z)/20:1(11Z)); PI(22:2(13Z,16Z)/16:0); PI(22:2(13Z,16Z)/18:2(9Z,12Z)); PI(22:3(10Z,13Z,16Z)/16:0); PI(22:3(10Z,13Z,16Z)/16:2(9Z,12Z)); PI(22:3(10Z,13Z,16Z)/18:2(9Z,12Z)); PI(22:3(10Z,13Z,16Z)/18:3(6Z,9Z,12Z)); PI(22:3(10Z,13Z,16Z)/18:3(9Z,12Z,15Z)); PI(22:4(10Z,13Z,16Z,19Z)/16:0); PI(22:4(10Z,13Z,16Z,19Z)/18:0); PI(22:4(7Z,10Z,13Z,16Z)/16:0); PI(22:4(7Z,10Z,13Z,16Z)/18:0); PI(22:5(4Z,7Z,10Z,13Z,16Z)/16:0); PI(22:5(4Z,7Z,10Z,13Z,16Z)/18:0); PI(22:5(7Z,10Z,13Z,16Z,19Z)/16:0); PI(22:5(7Z,10Z,13Z,16Z,19Z)/18:0); PI(22:6(4Z,7Z,10Z,13Z,16Z,19Z)/18:0); PIP(16:0/22:4(10Z,13Z,16Z,19Z)); PIP(16:0/18:0); PIP(16:0/18:1(11Z)); PIP[3'](16:0/18:1(9Z)); PIP(16:0/18:2(9Z,12Z)); PIP(16:0/20:1(11Z)); PIP(16:0/20:2(11Z,14Z)); PIP(16:0/20:3(5Z,8Z,11Z)); PIP(16:0/20:3(8Z,11Z,14Z)); PIP(16:0/20:4(5Z,8Z,11Z,14Z)); PIP(16:0/20:4(8Z,11Z,14Z,17Z)); PIP(16:0/22:2(13Z,16Z)); PIP(16:0/22:4(7Z,10Z,13Z,16Z)); PIP(16:0/22:5(4Z,7Z,10Z,13Z,16Z)); PIP(16:0/22:5(7Z,10Z,13Z,16Z,19Z)); PIP(16:1(9Z)/16:1(9Z)); PIP(16:1(9Z)/18:0); PIP(16:1(9Z)/18:1(11Z)); PIP(16:1(9Z)/18:1(9Z)); PIP(16:2(9Z,12Z)/16:0); PIP(16:2(9Z,12Z)/18:0); PIP(16:2(9Z,12Z)/22:3(10Z,13Z,16Z)); PIP(18:0/16:0); PIP(18:0/16:1(9Z)); PIP(18:0/16:2(9Z,12Z)); PIP(18:0/18:1(11Z)); PIP(18:0/18:1(9Z)); PIP(18:0/18:2(9Z,12Z)); PIP(18:0/18:3(6Z,9Z,12Z)); PIP(18:0/18:3(9Z,12Z,15Z)); PIP(18:0/20:3(5Z,8Z,11Z)); PIP(18:0/20:3(8Z,11Z,14Z)); PIP(18:0/20:4(5Z,8Z,11Z,14Z)); PIP(18:0/20:4(8Z,11Z,14Z,17Z)); PIP(18:1(11Z)/16:0); PIP(18:1(11Z)/16:1(9Z)); PIP(18:1(11Z)/18:0); PIP(18:1(11Z)/18:1(11Z)); PIP(18:1(11Z)/18:1(9Z)); PIP(18:1(11Z)/18:2(9Z,12Z)); PIP(18:1(11Z)/18:3(6Z,9Z,12Z)); PIP(18:1(11Z)/20:3(5Z,8Z,11Z)); PIP(18:1(11Z)/20:3(8Z,11Z,14Z)); PIP(18:1(11Z)/20:4(5Z,8Z,11Z,14Z)); PIP(18:1(11Z)/20:4(8Z,11Z,14Z,17Z)); PIP(18:1(15Z)/20:1(11Z)); PIP(18:1(9Z)/16:0); PIP(18:1(9Z)/16:1(9Z)); PIP(18:1(9Z)/18:0); PIP(18:1(9Z)/18:1(11Z)); PIP(18:1(9Z)/18:1(9Z)); PIP(18:1(9Z)/18:2(9Z,12Z)); PIP(18:1(9Z)/20:1(11Z)); PIP(18:1(9Z)/20:3(5Z,8Z,11Z)); PIP(18:1(9Z)/20:3(8Z,11Z,14Z)); PIP(18:1(9Z)/20:4(5Z,8Z,11Z,14Z)); PIP(18:1(9Z)/20:4(8Z,11Z,14Z,17Z)); PIP(18:1(9Z)/18:3(6Z,9Z,12Z)); PIP(18:2(9Z,12Z)/16:0); PIP(18:2(9Z,12Z)/18:0); PIP(18:2(9Z,12Z)/18:1(11Z)); PIP(18:2(9Z,12Z)/18:1(9Z)); PIP(18:2(9Z,12Z)/18:2(9Z,12Z)); PIP(18:2(9Z,12Z)/20:0); PIP(18:2(9Z,12Z)/20:1(11Z)); PIP(18:2(9Z,12Z)/20:2(11Z,14Z)); PIP(18:2(9Z,12Z)/20:3(5Z,8Z,11Z)); PIP(18:2(9Z,12Z)/20:3(8Z,11Z,14Z)); PIP(18:3(6Z,9Z,12Z)/18:0); PIP(18:3(6Z,9Z,12Z)/18:1(11Z)); PIP(18:3(6Z,9Z,12Z)/18:1(9Z)); PIP(18:3(9Z,12Z,15Z)/18:0); PIP(20:0/18:2(9Z,12Z)); PIP(20:1(11Z)/16:0); PIP(20:1(11Z)/18:1(11Z)); PIP(20:1(11Z)/18:1(9Z)); PIP(20:1(11Z)/18:2(9Z,12Z)); PIP(20:2(11Z,14Z)/18:0); PIP(20:2(11Z,14Z)/16:0); PIP(20:2(11Z,14Z)/18:2(9Z,12Z)); PIP(20:3(5Z,8Z,11Z)/16:0); PIP(20:3(5Z,8Z,11Z)/18:0); PIP(20:3(5Z,8Z,11Z)/18:1(11Z)); PIP(20:3(5Z,8Z,11Z)/18:1(9Z)); PIP(20:3(5Z,8Z,11Z)/18:2(9Z,12Z)); PIP(20:3(8Z,11Z,14Z)/16:0); PIP(20:3(8Z,11Z,14Z)/18:0); PIP(20:3(8Z,11Z,14Z)/18:1(11Z)); PIP(20:3(8Z,11Z,14Z)/18:1(9Z)); PIP(20:3(8Z,11Z,14Z)/18:2(9Z,12Z)); PIP(20:4(5Z,8Z,11Z,14Z)/16:0); PIP(20:4(5Z,8Z,11Z,14Z)/18:0); PIP(20:4(5Z,8Z,11Z,14Z)/18:1(11Z)); PIP(20:4(5Z,8Z,11Z,14Z)/18:1(9Z)); PIP(20:4(8Z,11Z,14Z,17Z)/16:0); PIP(20:4(8Z,11Z,14Z,17Z)/18:0); PIP(20:4(8Z,11Z,14Z,17Z)/18:1(11Z)); PIP(20:4(8Z,11Z,14Z,17Z)/18:1(9Z)); PIP(22:2(13Z,16Z)/16:0); PIP(22:3(10Z,13Z,16Z)/16:2(9Z,12Z)); PIP(22:4(10Z,13Z,16Z,19Z)/16:0); PIP(22:4(7Z,10Z,13Z,16Z)/16:0); PIP(22:5(4Z,7Z,10Z,13Z,16Z)/16:0); PIP(22:5(7Z,10Z,13Z,16Z,19Z)/16:0); PIP2(16:0/16:0); PIP2(16:0/16:1(9Z)); PIP2(16:0/16:2(9Z,12Z)); PIP2(16:0/18:0); PIP2(16:0/18:1(11Z)); PIP2(16:0/18:1(9Z)); PIP2(16:0/18:2(9Z,12Z)); PIP2(16:0/20:1(11Z)); PIP2(16:0/20:2(11Z,14Z)); PIP2(16:0/20:3(5Z,8Z,11Z)); PIP2(16:0/20:3(8Z,11Z,14Z)); PIP2(16:0/20:4(5Z,8Z,11Z,14Z)); PIP2(16:0/20:4(8Z,11Z,14Z,17Z)); PIP2(16:0/22:2(13Z,16Z)); PIP2(16:0/22:3(10Z,13Z,16Z)); PIP2(16:0/22:4(10Z,13Z,16Z,19Z)); PIP2(16:0/22:4(7Z,10Z,13Z,16Z)); PIP2(16:0/22:5(4Z,7Z,10Z,13Z,16Z)); PIP2(16:0/22:5(7Z,10Z,13Z,16Z,19Z)); PIP2(16:1(9Z)/16:0); PIP2(16:1(9Z)/16:1(9Z)); PIP2(16:1(9Z)/18:0); PIP2(16:1(9Z)/18:1(11Z)); PIP2(16:1(9Z)/18:1(9Z)); PIP2(16:2(9Z,12Z)/16:0); PIP2(16:2(9Z,12Z)/18:0); PIP2(16:2(9Z,12Z)/22:3(10Z,13Z,16Z)); PIP2(18:0/16:0); PIP2(18:0/16:1(9Z)); PIP2(18:0/16:2(9Z,12Z)); PIP2(18:0/18:1(11Z)); PIP2(18:0/18:1(9Z)); PIP2(18:0/18:2(9Z,12Z)); PIP2(18:0/18:3(6Z,9Z,12Z)); PIP2(18:0/18:3(9Z,12Z,15Z)); PIP2(18:0/20:2(11Z,14Z)); PIP2(18:0/20:3(5Z,8Z,11Z)); PIP2(18:0/20:3(8Z,11Z,14Z)); PIP2(18:0/20:4(5Z,8Z,11Z,14Z)); PIP2(18:0/20:4(8Z,11Z,14Z,17Z)); PIP2(18:1(11Z)/16:0); PIP2(18:1(11Z)/16:1(9Z)); PIP2(18:1(11Z)/18:0); PIP2(18:1(11Z)/18:1(11Z)); PIP2(18:1(11Z)/18:1(9Z)); PIP2(18:1(11Z)/18:2(9Z,12Z)); PIP2(18:1(11Z)/18:3(6Z,9Z,12Z)); PIP2(18:1(11Z)/18:3(9Z,12Z,15Z)); PIP2(18:1(11Z)/20:1(11Z)); PIP2(18:1(11Z)/20:3(5Z,8Z,11Z)); PIP2(18:1(11Z)/20:3(8Z,11Z,14Z)); PIP2(18:1(11Z)/20:4(5Z,8Z,11Z,14Z)); PIP2(18:1(11Z)/20:4(8Z,11Z,14Z,17Z)); PIP2(18:1(9Z)/16:0); PIP2(18:1(9Z)/16:1(9Z)); PIP2(18:1(9Z)/18:0); PIP2(18:1(9Z)/18:1(11Z)); PIP2(18:1(9Z)/18:1(9Z)); PIP2(18:1(9Z)/18:2(9Z,12Z)); PIP2(18:1(9Z)/18:3(6Z,9Z,12Z)); PIP2(18:1(9Z)/18:3(9Z,12Z,15Z)); PIP2(18:1(9Z)/20:1(11Z)); PIP2(18:1(9Z)/20:3(5Z,8Z,11Z)); PIP2(18:1(9Z)/20:3(8Z,11Z,14Z)); PIP2(18:1(9Z)/20:4(5Z,8Z,11Z,14Z)); PIP2(18:1(9Z)/20:4(8Z,11Z,14Z,17Z)); PIP2(18:2(9Z,12Z)/16:0); PIP2(18:2(9Z,12Z)/18:0); PIP2(18:2(9Z,12Z)/18:1(11Z)); PIP2(18:2(9Z,12Z)/18:1(9Z)); PIP2(18:2(9Z,12Z)/18:2(9Z,12Z)); PIP2(18:2(9Z,12Z)/20:0); PIP2(18:2(9Z,12Z)/20:1(11Z)); PIP2(18:2(9Z,12Z)/20:2(11Z,14Z)); PIP2(18:2(9Z,12Z)/20:3(5Z,8Z,11Z)); PIP2(18:2(9Z,12Z)/20:3(8Z,11Z,14Z)); PIP2(18:3(6Z,9Z,12Z)/18:0); PIP2(18:3(6Z,9Z,12Z)/18:1(11Z)); PIP2(18:3(6Z,9Z,12Z)/18:1(9Z)); PIP2(18:3(9Z,12Z,15Z)/18:0); PIP2(18:3(9Z,12Z,15Z)/18:1(11Z)); PIP2(18:3(9Z,12Z,15Z)/18:1(9Z)); PIP2(20:0/18:2(9Z,12Z)); PIP2(20:1(11Z)/16:0); PIP2(20:1(11Z)/18:1(11Z)); PIP2(20:1(11Z)/18:1(9Z)); PIP2(20:1(11Z)/18:2(9Z,12Z)); PIP2(20:2(11Z,14Z)/16:0); PIP2(20:2(11Z,14Z)/18:0); PIP2(20:2(11Z,14Z)/18:2(9Z,12Z)); PIP2(20:3(5Z,8Z,11Z)/16:0); PIP2(20:3(5Z,8Z,11Z)/18:0); PIP2(20:3(5Z,8Z,11Z)/18:1(11Z)); PIP2(20:3(5Z,8Z,11Z)/18:1(9Z)); PIP2(20:3(5Z,8Z,11Z)/18:2(9Z,12Z)); PIP2(20:3(8Z,11Z,14Z)/16:0); PIP2(20:3(8Z,11Z,14Z)/18:0); PIP2(20:3(8Z,11Z,14Z)/18:1(11Z)); PIP2(20:3(8Z,11Z,14Z)/18:1(9Z)); PIP2(20:3(8Z,11Z,14Z)/18:2(9Z,12Z)); PIP2(20:4(5Z,8Z,11Z,14Z)/16:0); PIP2(20:4(5Z,8Z,11Z,14Z)/18:0); PIP2(20:4(5Z,8Z,11Z,14Z)/18:1(11Z)); PIP2(20:4(5Z,8Z,11Z,14Z)/18:1(9Z)); PIP2(20:4(8Z,11Z,14Z,17Z)/16:0); PIP2(20:4(8Z,11Z,14Z,17Z)/18:0); PIP2(20:4(8Z,11Z,14Z,17Z)/18:1(11Z)); PIP2(20:4(8Z,11Z,14Z,17Z)/18:1(9Z)); PIP2(22:2(13Z,16Z)/16:0); PIP2(22:3(10Z,13Z,16Z)/16:0); PIP2(22:3(10Z,13Z,16Z)/16:2(9Z,12Z)); PIP2(22:4(10Z,13Z,16Z,19Z)/16:0); PIP2(22:4(7Z,10Z,13Z,16Z)/16:0); PIP2(22:5(4Z,7Z,10Z,13Z,16Z)/16:0); PIP2(22:5(7Z,10Z,13Z,16Z,19Z)/16:0); PIP3(16:0/16:0); PIP3(16:0/16:1(9Z)); PIP3(16:0/18:1(11Z)); PIP3(16:0/18:1(9Z)); PIP3(18:0/16:1(9Z)); PIP3(18:0/18:1(11Z)); PIP3(18:0/18:1(9Z)); PIP3(18:1(11Z)/18:1(11Z)); PIP3(18:1(11Z)/18:1(9Z)); PIP3(18:1(11Z)/20:3(5Z,8Z,11Z)); PIP3(18:1(11Z)/20:3(8Z,11Z,14Z)); PIP3(18:1(9Z)/18:1(11Z)); PIP3(18:1(9Z)/18:1(9Z)); PIP3(18:1(9Z)/20:3(5Z,8Z,11Z)); PIP3(18:1(9Z)/20:3(8Z,11Z,14Z)); PIP3(18:2(9Z,12Z)/20:1(11Z)); Phosphate; Water; Phosphatidylinositol 3,4,5-trisphosphate

## Gene Ontology
Biological process: small molecule metabolic process; phosphatidylinositol biosynthetic process; peptidyl-tyrosine dephosphorylation
Cellular component: integral to membrane; endoplasmic reticulum membrane; Golgi membrane
Component: cell part; membrane
Function: protein tyrosine/serine/threonine phosphatase activity; ion channel activity; hydrolase activity, acting on ester bonds; ion transmembrane transporter activity; substrate-specific transmembrane transporter activity; catalytic activity; phosphatase activity; transporter activity; transmembrane transporter activity; phosphoprotein phosphatase activity; protein tyrosine phosphatase activity; phosphoric ester hydrolase activity; hydrolase activity
Molecular function: phosphatidylinositol-3,4,5-trisphosphate 3-phosphatase activity; ion channel activity; protein tyrosine phosphatase activity; protein tyrosine/serine/threonine phosphatase activity
Process: metabolic process; cellular metabolic process; phosphorus metabolic process; phosphate metabolic process; dephosphorylation; protein amino acid dephosphorylation; establishment of localization; transport; transmembrane transport; ion transport

## References
PMID 15057823, PMID 11716755, PMID 14659893